MNXR112245: 2-trans,6-trans-farnesyl-diphosphate 2-cis-trans-isomerase

Reaction: (2E,6E)-farnesyl diphosphate = (2Z,6E)-farnesyl diphosphate
Mass and charge balanced.

The same reaction in each source database:
- KEGG R08746 (2-trans,6-trans-farnesyl-diphosphate 2-cis-trans-isomerase): trans,trans-Farnesyl diphosphate <=> 2-cis,6-trans-Farnesyl diphosphate
- ModelSEED rxn13956 (2-trans,6-trans-farnesyl-diphosphate 2-cis-trans-isomerase; R08746): Farnesyldiphosphate = (2Z,6E)-Farnesyl diphosphate
